EC 3.4.22.15: cathepsin L (BRENDA) (part 4 of 22)

Substrates and products (continued):
- 2-aminobenzoyl-Lys-Leu-Arg-Glu-Ser-Lys-Gln-N-(2,4-dinitrophenyl)ethylenediamine + H2O -> 2-aminobenzoyl-Lys-Leu-Arg + Glu-Ser-Lys-Gln-N-(2,4-dinitrophenyl)ethylenediamine; Homo sapiens [Puzer 2004]
- 2-aminobenzoyl-Lys-Leu-Arg-Gly-Ser-Lys-Gln-N-(2,4-dinitrophenyl)ethylenediamine + H2O -> 2-aminobenzoyl-Lys-Leu-Arg + Gly-Ser-Lys-Gln-N-(2,4-dinitrophenyl)ethylenediamine; Homo sapiens [Puzer 2004]
- 2-aminobenzoyl-Lys-Leu-Arg-His-Ser-Lys-Gln-N-(2,4-dinitrophenyl)ethylenediamine + H2O -> 2-aminobenzoyl-Lys-Leu-Arg + His-Ser-Lys-Gln-N-(2,4-dinitrophenyl)ethylenediamine; Homo sapiens [Puzer 2004]
- 2-aminobenzoyl-Lys-Leu-Arg-Ile-Ser-Lys-Gln-N-(2,4-dinitrophenyl)ethylenediamine + H2O -> 2-aminobenzoyl-Lys-Leu-Arg + Ile-Ser-Lys-Gln-N-(2,4-dinitrophenyl)ethylenediamine; Homo sapiens [Puzer 2004]
- 2-aminobenzoyl-Lys-Leu-Arg-Leu-Ser-Lys-Gln-N-(2,4-dinitrophenyl)ethylenediamine + H2O -> 2-aminobenzoyl-Lys-Leu-Arg + Leu-Ser-Lys-Gln-N-(2,4-dinitrophenyl)ethylenediamine; Homo sapiens [Puzer 2004]
- 2-aminobenzoyl-Lys-Leu-Arg-Phe-Ser-Lys-Gln-N-(2,4-dinitrophenyl)ethylenediamine + H2O -> 2-aminobenzoyl-Lys-Leu-Arg + Phe-Ser-Lys-Gln-N-(2,4-dinitrophenyl)ethylenediamine; Homo sapiens [Puzer 2004]
- 2-aminobenzoyl-Lys-Leu-Arg-Pro-Ser-Lys-Gln-N-(2,4-dinitrophenyl)ethylenediamine + H2O -> 2-aminobenzoyl-Lys-Leu-Arg + Pro-Ser-Lys-Gln-N-(2,4-dinitrophenyl)ethylenediamine; Homo sapiens [Puzer 2004]
- 2-aminobenzoyl-Lys-Leu-Arg-Ser-Ala-Lys-Gln-N-(2,4-dinitrophenyl)ethylenediamine + H2O -> 2-aminobenzoyl-Lys-Leu-Arg + Ser-Ala-Lys-Gln-N-(2,4-dinitrophenyl)ethylenediamine; Homo sapiens [Puzer 2004]
- 2-aminobenzoyl-Lys-Leu-Arg-Ser-Arg-Lys-Gln-N-(2,4-dinitrophenyl)ethylenediamine + H2O -> 2-aminobenzoyl-Lys-Leu-Arg + Ser-Arg-Lys-Gln-N-(2,4-dinitrophenyl)ethylenediamine; Homo sapiens [Puzer 2004]
- 2-aminobenzoyl-Lys-Leu-Arg-Ser-Asn-Lys-Gln-N-(2,4-dinitrophenyl)ethylenediamine + H2O -> 2-aminobenzoyl-Lys-Leu-Arg + Ser-Asn-Lys-Gln-N-(2,4-dinitrophenyl)ethylenediamine; Homo sapiens [Puzer 2004]
- 2-aminobenzoyl-Lys-Leu-Arg-Ser-Gln-Lys-Gln-N-(2,4-dinitrophenyl)ethylenediamine + H2O -> 2-aminobenzoyl-Lys-Leu-Arg + Ser-Gln-Lys-Gln-N-(2,4-dinitrophenyl)ethylenediamine; Homo sapiens [Puzer 2004]
- 2-aminobenzoyl-Lys-Leu-Arg-Ser-Glu-Lys-Gln-N-(2,4-dinitrophenyl)ethylenediamine + H2O -> 2-aminobenzoyl-Lys-Leu-Arg + Ser-Glu-Lys-Gln-N-(2,4-dinitrophenyl)ethylenediamine; Homo sapiens [Puzer 2004]
- 2-aminobenzoyl-Lys-Leu-Arg-Ser-Gly-Lys-Gln-N-(2,4-dinitrophenyl)ethylenediamine + H2O -> 2-aminobenzoyl-Lys-Leu-Arg + Ser-Gly-Lys-Gln-N-(2,4-dinitrophenyl)ethylenediamine; Homo sapiens [Puzer 2004]
- 2-aminobenzoyl-Lys-Leu-Arg-Ser-His-Lys-Gln-N-(2,4-dinitrophenyl)ethylenediamine + H2O -> 2-aminobenzoyl-Lys-Leu-Arg + Ser-His-Lys-Gln-N-(2,4-dinitrophenyl)ethylenediamine; Homo sapiens [Puzer 2004]
- 2-aminobenzoyl-Lys-Leu-Arg-Ser-Ile-Lys-Gln-N-(2,4-dinitrophenyl)ethylenediamine + H2O -> 2-aminobenzoyl-Lys-Leu-Arg + Ser-Ile-Lys-Gln-N-(2,4-dinitrophenyl)ethylenediamine; Homo sapiens [Puzer 2004]
- 2-aminobenzoyl-Lys-Leu-Arg-Ser-Leu-Lys-Gln-N-(2,4-dinitrophenyl)ethylenediamine + H2O -> 2-aminobenzoyl-Lys-Leu-Arg + Ser-Leu-Lys-Gln-N-(2,4-dinitrophenyl)ethylenediamine; Homo sapiens [Puzer 2004]
- 2-aminobenzoyl-Lys-Leu-Arg-Ser-Phe-Lys-Gln-N-(2,4-dinitrophenyl)ethylenediamine + H2O -> 2-aminobenzoyl-Lys-Leu-Arg + Ser-Phe-Lys-Gln-N-(2,4-dinitrophenyl)ethylenediamine; Homo sapiens [Puzer 2004]
- 2-aminobenzoyl-Lys-Leu-Arg-Ser-Pro-Lys-Gln-N-(2,4-dinitrophenyl)ethylenediamine + H2O -> 2-aminobenzoyl-Lys-Leu-Arg + Ser-Pro-Lys-Gln-N-(2,4-dinitrophenyl)ethylenediamine; Homo sapiens [Puzer 2004]
- 2-aminobenzoyl-Lys-Leu-Arg-Ser-Ser-Lys-Gln-N-(2,4-dinitrophenyl)ethylenediamine + H2O -> 2-aminobenzoyl-Lys-Leu-Arg + Ser-Ser-Lys-Gln-N-(2,4-dinitrophenyl)ethylenediamine; Homo sapiens [Puzer 2004]
- 2-aminobenzoyl-Lys-Leu-Arg-Ser-Val-Lys-Gln-N-(2,4-dinitrophenyl)ethylenediamine + H2O -> 2-aminobenzoyl-Lys-Leu-Arg + Ser-Val-Lys-Gln-N-(2,4-dinitrophenyl)ethylenediamine; Homo sapiens [Puzer 2004]
- 2-aminobenzoyl-Lys-Leu-Arg-Val-Ser-Lys-Gln-N-(2,4-dinitrophenyl)ethylenediamine + H2O -> 2-aminobenzoyl-Lys-Leu-Arg + Val-Ser-Lys-Gln-N-(2,4-dinitrophenyl)ethylenediamine; Homo sapiens [Puzer 2004]
- 2-aminobenzoyl-Lys-Leu-Asn-Ser-Ser-Lys-Gln-N-(2,4-dinitrophenyl)ethylenediamine + H2O -> 2-aminobenzoyl-Lys-Leu-Asn + Ser-Ser-Lys-Gln-N-(2,4-dinitrophenyl)ethylenediamine; Homo sapiens [Puzer 2004]
- 2-aminobenzoyl-Lys-Leu-Asp-Ser-Ser-Lys-Gln-N-(2,4-dinitrophenyl)ethylenediamine + H2O -> 2-aminobenzoyl-Lys-Leu-Asp + Ser-Ser-Lys-Gln-N-(2,4-dinitrophenyl)ethylenediamine; Homo sapiens [Puzer 2004]
- 2-aminobenzoyl-Lys-Leu-Gln-Ser-Ser-Lys-Gln-N-(2,4-dinitrophenyl)ethylenediamine + H2O -> 2-aminobenzoyl-Lys-Leu-Gln + Ser-Ser-Lys-Gln-N-(2,4-dinitrophenyl)ethylenediamine; Homo sapiens [Puzer 2004]
- 2-aminobenzoyl-Lys-Leu-Glu-Ser-Ser-Lys-Gln-N-(2,4-dinitrophenyl)ethylenediamine + H2O -> 2-aminobenzoyl-Lys-Leu-Glu + Ser-Ser-Lys-Gln-N-(2,4-dinitrophenyl)ethylenediamine; Homo sapiens [Puzer 2004]
- 2-aminobenzoyl-Lys-Leu-Gly-Ser-Ser-Lys-Gln-N-(2,4-dinitrophenyl)ethylenediamine + H2O -> 2-aminobenzoyl-Lys-Leu-Gly + Ser-Ser-Lys-Gln-N-(2,4-dinitrophenyl)ethylenediamine; Homo sapiens [Puzer 2004]
- 2-aminobenzoyl-Lys-Leu-His-Ser-Ser-Lys-Gln-N-(2,4-dinitrophenyl)ethylenediamine + H2O -> 2-aminobenzoyl-Lys-Leu-His + Ser-Ser-Lys-Gln-N-(2,4-dinitrophenyl)ethylenediamine; Homo sapiens [Puzer 2004]
- 2-aminobenzoyl-Lys-Leu-Ile-Ser-Ser-Lys-Gln-N-(2,4-dinitrophenyl)ethylenediamine + H2O -> 2-aminobenzoyl-Lys-Leu-Ile + Ser-Ser-Lys-Gln-N-(2,4-dinitrophenyl)ethylenediamine; Homo sapiens [Puzer 2004]
- 2-aminobenzoyl-Lys-Leu-Lys-Ser-Ser-Lys-Gln-N-(2,4-dinitrophenyl)ethylenediamine + H2O -> 2-aminobenzoyl-Lys-Leu-Lys + Ser-Ser-Lys-Gln-N-(2,4-dinitrophenyl)ethylenediamine; Homo sapiens [Puzer 2004]
- 2-aminobenzoyl-Lys-Leu-Met-Ser-Ser-Lys-Gln-N-(2,4-dinitrophenyl)ethylenediamine + H2O -> 2-aminobenzoyl-Lys-Leu-Met + Ser-Ser-Lys-Gln-N-(2,4-dinitrophenyl)ethylenediamine; Homo sapiens [Puzer 2004]
- 2-aminobenzoyl-Lys-Leu-Phe-Ser-Ser-Lys-Gln-N-(2,4-dinitrophenyl)ethylenediamine + H2O -> 2-aminobenzoyl-Lys-Leu-Phe + Ser-Ser-Lys-Gln-N-(2,4-dinitrophenyl)ethylenediamine; Homo sapiens [Puzer 2004]
- 2-aminobenzoyl-Lys-Leu-Pro-Ser-Ser-Lys-Gln-N-(2,4-dinitrophenyl)ethylenediamine + H2O -> 2-aminobenzoyl-Lys-Leu-Pro + Ser-Ser-Lys-Gln-N-(2,4-dinitrophenyl)ethylenediamine; Homo sapiens [Puzer 2004]
- 2-aminobenzoyl-Lys-Leu-Ser-Ser-Ser-Lys-Gln-N-(2,4-dinitrophenyl)ethylenediamine + H2O -> 2-aminobenzoyl-Lys-Leu-Ser + Ser-Ser-Lys-Gln-N-(2,4-dinitrophenyl)ethylenediamine; Homo sapiens [Puzer 2004]
- 2-aminobenzoyl-Lys-Leu-Thr-Ser-Ser-Lys-Gln-N-(2,4-dinitrophenyl)ethylenediamine + H2O -> 2-aminobenzoyl-Lys-Leu-Thr + Ser-Ser-Lys-Gln-N-(2,4-dinitrophenyl)ethylenediamine; Homo sapiens [Puzer 2004]
- 2-aminobenzoyl-Lys-Leu-Val-Ser-Ser-Lys-Gln-N-(2,4-dinitrophenyl)ethylenediamine + H2O -> 2-aminobenzoyl-Lys-Leu-Val + Ser-Ser-Lys-Gln-N-(2,4-dinitrophenyl)ethylenediamine; Homo sapiens [Puzer 2004]
- 2-aminobenzoyl-Lys-Lys-epsilon-amino-caproic acid-Glu-Leu-Lys-Leu-Gln-N-(2,4-dinitrophenyl)ethylenediamine + H2O -> 2-aminobenzoyl-Lys-Lys-epsilon-amino-caproic acid-Glu-Leu-Lys + Leu-Gln-N-(2,4-dinitrophenyl)ethylenediamine; Homo sapiens [Puzer 2004]
- 2-aminobenzoyl-Lys-Met-Arg-Ser-Ser-Lys-Gln-N-(2,4-dinitrophenyl)ethylenediamine + H2O -> 2-aminobenzoyl-Lys-Met-Arg + Ser-Ser-Lys-Gln-N-(2,4-dinitrophenyl)ethylenediamine; Homo sapiens [Puzer 2004]
- 2-aminobenzoyl-Lys-Phe-Arg-Ser-Ser-Lys-Gln-N-(2,4-dinitrophenyl)ethylenediamine + H2O -> 2-aminobenzoyl-Lys-Phe-Arg + Ser-Ser-Lys-Gln-N-(2,4-dinitrophenyl)ethylenediamine; Homo sapiens [Puzer 2004]
- 2-aminobenzoyl-Lys-Pro-Arg-Ser-Ser-Lys-Gln-N-(2,4-dinitrophenyl)ethylenediamine + H2O -> 2-aminobenzoyl-Lys-Pro-Arg + Ser-Ser-Lys-Gln-N-(2,4-dinitrophenyl)ethylenediamine; Homo sapiens [Puzer 2004]
- 2-aminobenzoyl-Lys-Ser-Arg-Ser-Ser-Lys-Gln-N-(2,4-dinitrophenyl)ethylenediamine + H2O -> 2-aminobenzoyl-Lys-Ser-Arg + Ser-Ser-Lys-Gln-N-(2,4-dinitrophenyl)ethylenediamine; Homo sapiens [Puzer 2004]
- 2-aminobenzoyl-Lys-Thr-Arg-Ser-Ser-Lys-Gln-N-(2,4-dinitrophenyl)ethylenediamine + H2O -> 2-aminobenzoyl-Lys-Thr-Arg + Ser-Ser-Lys-Gln-N-(2,4-dinitrophenyl)ethylenediamine; Homo sapiens [Puzer 2004]
- 2-aminobenzoyl-Lys-Trp-Arg-Ser-Ser-Lys-Gln-N-(2,4-dinitrophenyl)ethylenediamine + H2O -> 2-aminobenzoyl-Lys-Trp-Arg + Ser-Ser-Lys-Gln-N-(2,4-dinitrophenyl)ethylenediamine; Homo sapiens [Puzer 2004]
- 2-aminobenzoyl-Lys-Tyr-Arg-Ser-Ser-Lys-Gln-N-(2,4-dinitrophenyl)ethylenediamine + H2O -> 2-aminobenzoyl-Lys-Tyr-Arg + Ser-Ser-Lys-Gln-N-(2,4-dinitrophenyl)ethylenediamine; Homo sapiens [Puzer 2004]
- 2-aminobenzoyl-Lys-Val-Arg-Ser-Ser-Lys-Gln-N-(2,4-dinitrophenyl)ethylenediamine + H2O -> 2-aminobenzoyl-Lys-Val-Arg + Ser-Ser-Lys-Gln-N-(2,4-dinitrophenyl)ethylenediamine; Homo sapiens [Puzer 2004]
- 2-aminobenzoyl-Met-Ile-Ser-Leu-Met-Lys-Arg-Pro-Pro-Gly-Trp-Ser-Pro-Phe-Arg-Ser-Ser-Arg-Ile-Trp-NH2 + H2O -> 2-aminobenzoyl-Met-Ile-Ser-Leu-Met-Lys + Arg-Pro-Pro-Gly-Trp-Ser-Pro-Phe-Arg + 2-aminobenzoyl-Met-Ile-Ser-Leu-Met + Lys-Arg-Pro-Pro-Gly-Trp-Ser-Pro-Phe-Arg + Ser-Ser-Arg-Ile-Trp-NH2; Homo sapiens [Puzer 2004]
- 2-aminobenzoyl-Phe-Leu-Arg-Ser-Ser-Lys-Gln-N-(2,4-dinitrophenyl)ethylenediamine + H2O -> 2-aminobenzoyl-Phe-Leu-Arg + Ser-Ser-Lys-Gln-N-(2,4-dinitrophenyl)ethylenediamine; Homo sapiens [Puzer 2004]
- 2-aminobenzoyl-Val-Leu-Arg-Ser-Ser-Lys-Gln-N-(2,4-dinitrophenyl)ethylenediamine + H2O -> 2-aminobenzoyl-Val-Leu-Arg + Ser-Ser-Lys-Gln-N-(2,4-dinitrophenyl)ethylenediamine; Homo sapiens [Puzer 2004]
- 3-carboxypropionyl-Ala-Phe-Lys-4-methylcoumarin 7-amide + H2O -> ?; Oryctolagus cuniculus [Mason 1984]
- 48 kDa intermediate of cathepsin D + H2O -> 34 kDa mature cathepsin D + ?; Homo sapiens [Laurent-Matha 2006]
- Abz-3-biphenyl-L-Ala-Arg-Ala-Ala-Tyr(3-NO2)-NH2 + H2O -> Abz-3-biphenyl-L-Ala-Arg + L-Ala-Ala-3-nitrotyrosineamide; Homo sapiens [Legowska 2014]
- Abz-3-biphenyl-L-Ala-Arg-Ala-Gln-Tyr(3-NO2)-NH2 + H2O -> Abz-3-biphenyl-L-Ala-Arg + L-Ala-Gln-3-nitrotyrosineamide; Homo sapiens [Legowska 2014]
- Abz-3-biphenyl-L-Ala-Arg-Ala-Ser-Tyr(3-NO2)-NH2 + H2O -> Abz-3-biphenyl-L-Ala-Arg + L-Ala-Ser-3-nitrotyrosineamide; Homo sapiens [Legowska 2014]
- Abz-PR-acetyl-K-QLATKAARKSAK-Dnp + H2O -> ?; Homo sapiens [Adams-Cioaba 2011]
- Abz-PRKQLAT-acetyl-K-AARKSAK-Dnp + H2O -> ?; Homo sapiens [Adams-Cioaba 2011]
- Abz-PRKQLATKAAR-dimethyl-K-SAK-Dnp + H2O -> ?; Homo sapiens [Adams-Cioaba 2011]
- Abz-PRKQLATKAARKSAK-Dnp + H2O -> ?; Homo sapiens [Adams-Cioaba 2011]
- acetyl-AGPRNAA-N-methyl amide + H2O -> acetyl-AGPR + NAA-N-methyl amide (docking study); Fasciola hepatica [Hernandez Alvarez 2015]
- Albumin + H2O -> ?; Rattus norvegicus [Kooistra 1982]
- alpha-casein + H2O -> (not stated); Homo sapiens [Fairhead 2008b]
- Arg-4-methylcoumarin 7-amide + H2O -> Arg + 7-amino-4-methylcoumarin; Oryctolagus cuniculus [Maciewicz 1985, Mason 1984, Mason 1982]
- Arg-4-methylcoumarin 7-amide + H2O -> Arg + 7-amino-4-methylcoumarin (no activity); Homo sapiens [Mason 1985]
- azocasein + H2O -> ?; Cavia porcellus, Oryctolagus cuniculus, Rattus norvegicus, Papio ursinus, Paramecium tetraurelia, Oncorhynchus keta, Ovis aries, Clostridioides difficile [McDonald 1988, Maciewicz 1985, Recklies 1985, Mason 1984, Kirschke 1982, Kirschke 1977, Coetzer 1995, V÷lkel 1996, Yamashita 1990, Pike 1992, Mason 1982, ChapetonMontes 2011]
- azocasein + H2O -> ? (low activity); Oryctolagus cuniculus [Maciewicz 1988a]
- benzoyl-Arg-4-nitroanilide + H2O -> benzoyl-Arg + 4-nitroaniline; Rattus norvegicus [Kirschke 1977]
- benzoyl-L-Phe-L-Val-L-Arg-7-amido-4-methylcoumarin + H2O -> benzoyl-L-Phe-L-Val-L-Arg + 7-amino-4-methylcoumarin; Fasciola hepatica, Fasciola gigantica [Norbury 2011]
- benzoyl-Phe-Ala-Arg-4-methoxy-2-naphtylamide + H2O -> benzoyl-Phe-Ala-Arg + 4-methoxy-2-naphthylamine; Eriocheir sinensis [Li 2010]
- benzoyl-Phe-Val-Arg-4-methylcoumarin 7-amide + H2O -> ?; Oryctolagus cuniculus, Paramecium tetraurelia [Maciewicz 1985, Mason 1984, V÷lkel 1996]
- benzyloxycarbonyl-Arg-7-amido-4-methylcoumarin + H2O -> benzyloxycarbonyl-Arg + 7-amino-4-methylcoumarin; Gadus chalcogrammus [Hu 2007b]
- benzyloxycarbonyl-Arg-7-amido-4-methylcoumarin + H2O -> benzyloxycarbonyl-Arg + 7-amino-4-methylcoumarin (7% activity compared to benzyloxycarbonyl-Phe-Arg-7-amido-4-methylcoumarin); Hypophthalmichthys molitrix [Liu 2006b]
- benzyloxycarbonyl-Arg-Arg-4-methylcoumarin 7-amide + H2O -> ?; Oryctolagus cuniculus, Homo sapiens, Oncorhynchus keta [Maciewicz 1988a, Baricos 1988, Maciewicz 1985, Yamashita 1990]
- benzyloxycarbonyl-Arg-Arg-4-methylcoumarin 7-amide + H2O -> ? (no activity); Cavia porcellus, Homo sapiens [McDonald 1988, Mason 1985]
- benzyloxycarbonyl-Arg-Arg-4-methylcoumarin 7-amide + H2O -> ? (weak activity); Oryctolagus cuniculus, Rattus norvegicus [Mason 1984, Kirschke 1982]
- benzyloxycarbonyl-Arg-Arg-7-amido-4-methylcoumarin + H2O -> ?; Toxoplasma gondii [Huang 2009]
- benzyloxycarbonyl-Arg-Arg-7-amido-4-methylcoumarin + H2O -> benzyloxycarbonyl-Arg-Arg + 7-amino-4-methylcoumarin; Gadus chalcogrammus [Hu 2007b]
- benzyloxycarbonyl-Arg-Arg-7-amido-4-methylcoumarin + H2O -> benzyloxycarbonyl-Arg-Arg + 7-amino-4-methylcoumarin (9% activity compared to benzyloxycarbonyl-Phe-Arg-7-amido-4-methylcoumarin); Hypophthalmichthys molitrix [Liu 2006b]
- benzyloxycarbonyl-Gly-Gly-Arg-7-amido-4-methylcoumarin + H2O -> benzyloxycarbonyl-Gly-Gly-Arg + 7-amino-4-methylcoumarin; Patiria pectinifera [Lee 2012]
- benzyloxycarbonyl-Gly-L-Pro-L-Arg-7-amido-4-methylcoumarin + H2O -> benzyloxycarbonyl-Gly-L-Pro-L-Arg + 7-amino-4-methylcoumarin (28.61% activity compared to benzyloxycarbonyl-L-Phe-L-Arg-7-amido-4-methylcoumarin); Misgurnus mizolepis [Ahn 2010]
- benzyloxycarbonyl-Gly-Pro-Arg-7-amido-4-methylcoumarin + H2O -> benzyloxycarbonyl-Gly-Pro-Arg + 7-amino-4-methylcoumarin; Homo sapiens, Fasciola gigantica, Patiria pectinifera [Lecaille 2007, Sansri 2013, Lee 2012]
- benzyloxycarbonyl-L-Arg-L-Arg-7-amido-4-methylcoumarin + H2O -> benzyloxycarbonyl-L-Arg-L-Arg + 7-amino-4-methylcoumarin; Homo sapiens [Parker 2015]
- benzyloxycarbonyl-L-Arg-L-Arg-7-amido-4-methylcoumarin + H2O -> benzyloxycarbonyl-L-Arg-L-Arg + 7-amino-4-methylcoumarin (88.77% activity compared to benzyloxycarbonyl-L-Phe-L-Arg-7-amido-4-methylcoumarin); Misgurnus mizolepis [Ahn 2010]
- benzyloxycarbonyl-L-citrulline-4-methylcoumarin 7-amide + H2O -> benzyloxycarbonyl-L-citrulline 7-amino-4-methylcoumarin; Homo sapiens [Mason 1985]
- benzyloxycarbonyl-L-Leu-L-Arg-7-amido-4-methylcoumarin + H2O -> benzyloxycarbonyl-L-Leu-L-Arg + 7-amino-4-methylcoumarin; Mus musculus [Zeeuwen 2010]
- benzyloxycarbonyl-L-Leu-L-Leu-L-Glu-7-amido-4-methylcoumarin + H2O -> benzyloxycarbonyl-L-Leu-L-Leu-L-Glu + 7-amino-4-methylcoumarin (76.66% activity compared to benzyloxycarbonyl-L-Phe-L-Arg-7-amido-4-methylcoumarin); Misgurnus mizolepis [Ahn 2010]
- benzyloxycarbonyl-L-Phe-L-Arg-4-nitroanilide + H2O -> benzyloxycarbonyl-L-Phe-L-Arg + 4-nitroaniline; Homo sapiens [Ceru 2010]
- benzyloxycarbonyl-L-Phe-L-Arg-7-amido-4-methylcoumarin + H2O -> benzyloxycarbonyl-L-Phe-L-Arg + 7-amino-4-methylcoumarin; Homo sapiens, Mus musculus, Toxoplasma gondii, Priacanthus macracanthus, Trypanosoma brucei rhodesiense, Trypanosoma brucei brucei, Trypanosoma brucei brucei 427, Leishmania mexicana, Haliotis discus hannai, Clonorchis sinensis, Taenia solium [Hsu 2009, Fortenberry 2010, Schilling 2009, Wartmann 2010, Konjar 2010, Larson 2009, Puchi 2010, Hu 2010, Shah 2010, Yamaguchi 2009, Dana 2019, Jefferson 2016, de Sousa 2015, Korenc 2015, Shen 2015, Ma 2019, Leon-Janampa 2019]
- benzyloxycarbonyl-L-Phe-L-Arg-7-amido-4-methylcoumarin + H2O -> benzyloxycarbonyl-L-Phe-L-Arg + 7-amino-4-methylcoumarin (100% activity); Misgurnus mizolepis [Ahn 2010]
- benzyloxycarbonyl-L-Phe-L-Arg-7-amido-4-trifluoromethylcoumarin + H2O -> benzyloxycarbonyl-L-Phe-L-Arg + 7-amino-4-trifluoromethylcoumarin (cathepsin L specific synthetic substrate); Dosidicus gigas [Cardenas-Lopez 2009]
- benzyloxycarbonyl-Leu-Arg-4-methylcoumarin 7-amide + H2O -> benzyloxycarbonyl-Leu-Arg + 7-amino-4-methyl-coumarin; Homo sapiens [Cheng 2006]
- benzyloxycarbonyl-Leu-Arg-4-methylcoumarin 7-amide + H2O -> benzyloxycarbonyl-Leu-Arg + 7-amino-4-methylcoumarin; Spodoptera frugiperda [Johnson 2005]
- benzyloxycarbonyl-Leu-Arg-7-amido-4-methylcoumarin + H2O -> benzyloxycarbonyl-Leu-Arg + 7-amino-4-methylcoumarin; Homo sapiens [Guay 2000, Lecaille 2007]
- benzyloxycarbonyl-Lys-Arg + H2O -> ?; Toxoplasma gondii [Huang 2009]
- benzyloxycarbonyl-Lys-Gln-Lys-Leu-Arg-7-amido-4-methylcoumarin + H2O -> ? (preferred substrate); Toxoplasma gondii [Huang 2009]
- benzyloxycarbonyl-Lys-p-nitrophenyl ester + H2O -> benzyloxycarbonyl-Lys + 4-nitrophenol; Rattus norvegicus [Kirschke 1982]
- benzyloxycarbonyl-Phe-Ala-Arg-4-methylcoumarin 7-amide + H2O -> ?; Homo sapiens [Reilly 1989]
- benzyloxycarbonyl-Phe-Arg-4-methoxy-beta-naphthylamide + H2O -> benzyloxycarbonyl-Phe-Arg + 4-methoxy-beta-naphthylamine; Capra hircus [Raghav 1993]
- benzyloxycarbonyl-Phe-Arg-4-methylcoumarin 7-amide + H2O -> ?; Oryctolagus cuniculus, Homo sapiens, Gallus gallus, Cavia porcellus, Rattus norvegicus, Bos taurus, Ovis aries, Cyprinus carpio, Papio ursinus, Schistosoma japonicum, Oncorhynchus keta [Maciewicz 1988a, Baricos 1988, Dufour 1988, McDonald 1988, Marks 1987, Dufour 1987, Mason 1986a, Maciewicz 1985, Mason 1985, Mason 1984, Kirschke 1982, Aranishi 1997, Coetzer 1995, Ogrinc 1993, Day 1995, Yamashita 1990, Pike 1992, Mason 1982]
- benzyloxycarbonyl-Phe-Arg-4-methylcoumarin 7-amide + H2O -> benzyloxycarbonyl-Phe-Arg + 7-amino-4-methylcoumarin; Spodoptera frugiperda, Homo sapiens, Mus musculus [Johnson 2005, Hwang 2006, Meh 2005, Khalikova 2005, Zheng 2004, Urbich 2005]
- benzyloxycarbonyl-Phe-Arg-4-methylcoumarin-7-amide + H2O -> benzyloxycarbonyl-Phe-Arg + 7-amino-4-methylcoumarin; Homo sapiens, Mus musculus [Mihelic 2008]
- benzyloxycarbonyl-Phe-Arg-4-nitroanilide + H2O -> ?; Homo sapiens [Falgueyret 2001]
- benzyloxycarbonyl-Phe-Arg-7-amido-4-methylcoumarin + H2O -> ?; Agama stellio stellio, Homo sapiens, Toxoplasma gondii [Al-Jassabi 2000, Desmazes 2001, Brinker 2000, Chowdhury 2002, Huang 2009]
- benzyloxycarbonyl-Phe-Arg-7-amido-4-methylcoumarin + H2O -> benzyloxycarbonyl-Arg-Arg + 7-amino-4-methylcoumarin; Homo sapiens [BRENDA reference 755110]

References:
[Maciewicz 1988a] Maciewicz, R.A.; Etherington, D.J. A comparison of four cathepsins (B, L, N and S) with collagenolytic activity from rabbit spleen (1988), Biochem. J., 256, 433-440.
[Baricos 1988] Baricos, W.H.; Zhou, Y.; Mason, R.W.; Barrett, A.J. Human kidney cathepsins B and L. Characterization and potential role in degradation of glomerular basement membrane (1988), Biochem. J., 252, 301-304.
[Reilly 1989] Reilly, J.J.; Mason, R.W.; Chen, P.; Joseph, L.J.; Sukhatme, V.P.; Yee, R.; Chapman, H.A. Synthesis and processing of cathepsin L, an elastase, by human alveolar macrophages (1989), Biochem. J., 257, 493-498.
[Dufour 1988] Dufour, E.; Dive, V.; Toma, F. Delineation of chicken cathepsin L secondary structure; relationship between pH dependence activity and helix content (1988), Biochim. Biophys. Acta, 955, 58-64.
[McDonald 1988] McDonald, J.K.; Kadkhodayan, S. Cathepsin L: a latent proteinase in guinea pig sperm (1988), Biochem. Biophys. Res. Commun., 151, 827-835.
[Marks 1987] Marks, N.; Berg, M.J. Rat brain cathepsin L: characterization and differentiation from cathepsin B utilizing opioid peptides (1987), Arch. Biochem. Biophys., 259, 131-143.
[Dufour 1987] Dufour, E.; Obled, A.; Valin, C.; Bechet, D.; Ribadeau-Dumas, B.; Huet, J.C. Purification and amino acid sequence of chicken liver cathepsin L (1987), Biochemistry, 26, 5689-5695.
[Mason 1986a] Mason, R.W. Species variants of cathepsin L and their immunological identification (1986), Biochem. J., 240, 285-288.
[Maciewicz 1985] Maciewicz, R.A.; Etherington, D.J. Separation of cathepsins B, L, N and S from rabbit spleen (1985), Biochem. Soc. Trans., 13, 1169-1170.
[Recklies 1985] Recklies, A.D.; Mort, J.S. Rat mammary gland in culture secretes a stable high molecular weight form of cathepsin L (1985), Biochem. Biophys. Res. Commun., 131, 402-407.
[Mason 1985] Mason, R.W.; Green, G.D.J.; Barrett, A.J. Human liver cathepsin L (1985), Biochem. J., 226, 233-241.
[Mason 1984] Mason, R.W.; Taylor, M.A.J.; Etherington, D.J. The purification and properties of cathepsin L from rabbit liver (1984), Biochem. J., 217, 209-217.
[Kooistra 1982] Kooistra, T.; Millard, P.C.; Lloyd, J.B. Role of thiols in degradation of proteins by cathepsins (1982), Biochem. J., 204, 471-477.
[Kirschke 1982] Kirschke, H.; Kembhavi, A.A.; Bohley, P.; Barrett, A.J. Action of rat liver cathepsin L on collagen and other substrates (1982), Biochem. J., 201, 376-372.
[Aranishi 1997] Aranishi, F.; Ogata, H.; Hara, K.; Osatomi, K.; Ishihara, T.M. Purification and characterization of cathepsin L from hepatopancreas of carp Cyprinus carpio (1997), Comp. Biochem. Physiol. B, 118, 531-537.
[Kirschke 1977] Kirschke, H.; Langner, J.; Wiederanders, B.; Ansorge, S.; Bohley, P. Cathepsin L. A new proteinase from rat-liver lysosomes (1977), Eur. J. Biochem., 74, 293-301.
[Coetzer 1995] Coetzer, T.H.T.; Dennehy, K.M.; Pike, R.N.; Dennison, C. Baboon (Papio ursinus) cathepsin L: purification, characterization and comparison with human and sheep cathepsin L (1995), Comp. Biochem. Physiol. B, 112, 429-439.
[Ogrinc 1993] Ogrinc, T.; Dolenc, I.; Ritonja, A.; Turk, V. Purification of the complex of cathepsin L and the MHC class II-associated invariant chain fragment from human kidney (1993), FEBS Lett., 336, 555-559.
[V÷lkel 1996] V÷lkel, H.; Kurz, U.; Linder, J.; Klumpp, S.; Gnau, V.; Jung, G.; Schultz, J.E. Cathepsin L is an intracellular and extracellular protease in Paramecium tetraurelia. Purification, cloning, sequencing and specific inhibition by its expressed propeptide (1996), Eur. J. Biochem., 238, 198-206.
[Day 1995] Day, S.R.; Dalton, J.P.; Clough, K.A.; Leonardo, L.; Tiu, W.U.; Brindley, P.J. Characterization and cloning of the cathepsin L proteinase of Schistosoma japonicum (1995), Biochem. Biophys. Res. Commun., 217, 1-9.
[Yamashita 1990] Yamashita, M.; Konagaya, S. Purification and characterization of cathepsin I from the white muscle of chum salmon, Oncorhynchus keta (1990), Comp. Biochem. Physiol. B, 96, 247-252.
[Pike 1992] Pike, R.N.; Coetzer, T.H.T.; Dennison, C. Proteolytic active complexes of cathepsin L and a cysteine proteinase inhibitor. Purification and demonstration of their formation in vitro (1992), Arch. Biochem. Biophys., 294, 623-629.
[Raghav 1993] Raghav, N.; Singh, K.H. Effect of some steroidal & non-steroidal anti-inflammatory drugs on purified goat brain cathepsin (1993), Indian J. Med. Res., 98, 188-192.
[Mason 1982] Mason, R.W.; Taylor, M.A.J.; Etherington, D.J. Purification and characterisation of collagenolytic cathepsins from rabbit liver (1982), FEBS Lett., 146, 33-36.
[Guay 2000] Guay, J.; Falgueyret, J.P.; Ducret, A.; Percival, M.D.; Mancini, J.A. Potency and selectivity of inhibition of cathepsin K, L and S by their respective propeptides (2000), Eur. J. Biochem., 267, 6311-6318.
[Al-Jassabi 2000] Al-Jassabi, S. Purification and characterization of cathepsin L from skeletal muscle of the lizard Agama stellio stellio (2000), Biochemistry (Moscow), 65, 959-962.
[Desmazes 2001] Desmazes, C.; Gauthier, F.; Lalmanach, G. Cathepsin L, but not cathepsin B, is a potential kininogenase (2001), Biol. Chem., 382, 811-815.
[Brinker 2000] Brinker, A.; Weber, E.; Stoll, D.; Voigt, J.; Muller, A.; Sewald, N.; Jung, G.; Wiesmuller, K.H.; Bohley, P. Highly potent inhibitors of human cathepsin L identified by screening combinatorial pentapeptide amide collections (2000), Eur. J. Biochem., 267, 5085-5092.
[Falgueyret 2001] Falgueyret, J.P.; Oballa, R.M.; Okamoto, O.; Wesolowski, G.; Aubin, Y.; Rydzewski, R.M.; Prasit, P.; Riendeau, D.; Rodan, S.B.; Percival, M.D. Novel, nonpeptidic cyanamides as potent and reversible inhibitors of human cathepsins K and L (2001), J. Med. Chem., 44, 94-104.
[Chowdhury 2002] Chowdhury, S.F.; Sivaraman, J.; Wang, J.; Devanathan, G.; Lachance, P.; Qi, H.; Menard, R.; Lefebvre, J.; Konishi, Y.; Cygler, M.; Sulea, T.; Purisima, E.O. Design of noncovalent inhibitors of human cathepsin L. From the 96-residue proregion to optimized tripeptides (2002), J. Med. Chem., 45, 5321-5329.
[Puzer 2004] Puzer, L.; Cotrin, S.S.; Alves, M.F.; Egborge, T.; Araujo, M.S.; Juliano, M.A.; Juliano, L.; Broemme, D.; Carmona, A.K. Comparative substrate specificity analysis of recombinant human cathepsin V and cathepsin L (2004), Arch. Biochem. Biophys., 430, 274-283.
[Johnson 2005] Johnson, G.D.; Jiang, W. Characterization of cathepsin L secreted by Sf21 insect cells (2005), Arch. Biochem. Biophys., 444, 7-14.
[Hwang 2006] Hwang, S.R.; Stoka, V.; Turk, V.; Hook, V. Resistance of cathepsin L compared to elastase to proteolysis when complexed with the serpin endopin 2C, and recovery of cathepsin L activity (2006), Biochem. Biophys. Res. Commun., 340, 1238-1243.
[Meh 2005] Meh, P.; Pavsic, M.; Turk, V.; Baici, A.; Lenarcic, B. Dual concentration-dependent activity of thyroglobulin type-1 domain of testican: specific inhibitor and substrate of cathepsin L (2005), Biol. Chem., 386, 75-83.
[Khalikova 2005] Khalikova, T.A.; Zhanaeva, S.Y.; Korolenko, T.A.; Kaledin, V.I.; Kogan, G. Regulation of activity of cathepsins B, L, and D in murine lymphosarcoma model at a combined treatment with cyclophosphamide and yeast polysaccharide (2005), Cancer Lett., 223, 77-83.
[Zheng 2004] Zheng, X.; Chou, P.M.; Mirkin, B.L.; Rebbaa, A. Senescence-initiated reversal of drug resistance: specific role of cathepsin L (2004), Cancer Res., 64, 1773-1780.
[Laurent-Matha 2006] Laurent-Matha, V.; Derocq, D.; Prebois, C.; Katunuma, N.; Liaudet-Coopman, E. Processing of human cathepsin D is independent of its catalytic function and auto-activation: involvement of cathepsins L and B (2006), J. Biochem., 139, 363-371.
[Cheng 2006] Cheng, T.; Hitomi, K.; van Vlijmen-Willems, I.M.; de Jongh, G.J.; Yamamoto, K.; Nishi, K.; Watts, C.; Reinheckel, T.; Schalkwijk, J.; Zeeuwen, P.L. Cystatin M/E is a high affinity inhibitor of cathepsin V and cathepsin L by a reactive site that is distinct from the legumain-binding site. A novel clue for the role of cystatin M/E in epidermal cornification (2006), J. Biol. Chem., 281, 15893-15899.
[Urbich 2005] Urbich, C.; Heeschen, C.; Aicher, A.; Sasaki, K.; Bruhl, T.; Farhadi, MR.; Vajkoczy, P.; Hofmann, W.K.; Peters, C.; Pennacchio, L.A.; Abolmaali, N.D.; Chavakis, E.; Reinheckel, T.; Zeiher, A.M.; Dimmeler, S. Cathepsin L is required for endothelial progenitor cell-induced neovascularization (2005), Nat. Med., 11, 206-213.
[Hu 2007b] Hu, Y.; Morioka, K.; Itoh, Y. Hydrolysis of surimi paste from walleye pollock (Theragra chalcogramma) by cysteine proteinase cathepsin L and effect of the proteinase inhibitor (E-64) on gelation (2007), Food Chem., 104, 702-708.
[Liu 2006b] Liu, H.; Yin, L.; Zhang, N.; Li, S.; Ma, C. Purification and characterization of cathepsin L from the muscle of silver carp (Hypophthalmichthys molitrix) (2006), J. Agric. Food Chem., 54, 9584-9591.
[Fairhead 2008b] Fairhead, M.; van der Walle, C.F. The heavy-light chain loop of human cathepsin-L modulates its activity and stability (2008), Protein Pept. Lett., 15, 47-53.
[Lecaille 2007] Lecaille, F.; Chowdhury, S.; Purisima, E.; Broemme, D.; Lalmanach, G. The S2 subsites of cathepsins K and L and their contribution to collagen degradation (2007), Protein Sci., 16, 662-670.
[Mihelic 2008] Mihelic, M.; Dobersek, A.; Guncar, G.; Turk, D. Inhibitory fragment from the p41 form of invariant chain can regulate activity of cysteine cathepsins in antigen presentation (2008), J. Biol. Chem., 283, 14453-14460.
[Huang 2009] Huang, R.; Que, X.; Hirata, K.; Brinen, L.S.; Lee, J.H.; Hansell, E.; Engel, J.; Sajid, M.; Reed, S. The cathepsin L of Toxoplasma gondii (TgCPL) and its endogenous macromolecular inhibitor, toxostatin (2009), Mol. Biochem. Parasitol., 164, 86-94.
[Ahn 2010] Ahn, S.J.; Sung, J.H.; Kim, N.Y.; Lee, A.R.; Jeon, S.J.; Lee, J.S.; Kim, J.K.; Chung, J.K.; Lee, H.H. Molecular cloning, expression, and characterization of cathepsin L from mud loach (Misgurnus mizolepis) (2010), Appl. Biochem. Biotechnol., 162, 1858-1871.
[Hsu 2009] Hsu, K.F.; Wu, C.L.; Huang, S.C.; Wu, C.M.; Hsiao, J.R.; Yo, Y.T.; Chen, Y.H.; Shiau, A.L.; Chou, C.Y. Cathepsin L mediates resveratrol-induced autophagy and apoptotic cell death in cervical cancer cells (2009), Autophagy, 5, 451-460.
[Fortenberry 2010] Fortenberry, Y.M.; Brandal, S.; Bialas, R.C.; Church, F.C. Protein C inhibitor regulates both cathepsin L activity and cell-mediated tumor cell migration (2010), Biochim. Biophys. Acta, 1800, 580-590.
[Schilling 2009] Schilling, K.; Körner, A.; Sehmisch, S.; Kreusch, A.; Kleint, R.; Benedix, Y.; Schlabrakowski, A.; Wiederanders, B. Selectivity of propeptide-enzyme interaction in cathepsin L-like cysteine proteases (2009), Biol. Chem., 390, 167-174.
[Zeeuwen 2010] Zeeuwen, P.L.; van Vlijmen-Willems, I.M.; Cheng, T.; Rodijk-Olthuis, D.; Hitomi, K.; Hara-Nishimura, I.; John, S.; Smyth, N.; Reinheckel, T.; Hendriks, W.J.; Schalkwijk, J. The cystatin M/E-cathepsin L balance is essential for tissue homeostasis in epidermis, hair follicles, and cornea (2010), FASEB J., 24, 3744-3755.
[Cardenas-Lopez 2009] Cardenas-Lopez, J.; Haard, N. Identification of a cysteine proteinase from Jumbo squid (Dosidicus gigas) hepatopancreas as cathepsin L (2009), Food Chem., 112, 442-447.
[Wartmann 2010] Wartmann, T.; Mayerle, J.; Kaehne, T.; Sahin-Toth, M.; Ruthenbuerger, M.; Matthias, R.; Kruse, A.; Reinheckel, T.; Peters, C.; Weiss, F.U.; Sendler, M.; Lippert, H.; Schulz, H.U.; Aghdassi, A.; Dummer, A.; Teller, S.; Halangk, W.; Lerch, M.M. Cathepsin L inactivates human trypsinogen, whereas cathepsin L-deletion reduces the severity of pancreatitis in mice (2010), Gastroenterology, 138, 726-737.
[Konjar 2010] Konjar, S.; Sutton, V.R.; Hoves, S.; Repnik, U.; Yagita, H.; Reinheckel, T.; Peters, C.; Turk, V.; Turk, B.; Trapani, J.A.; Kopitar-Jerala, N. Human and mouse perforin are processed in part through cleavage by the lysosomal cysteine proteinase cathepsin L (2010), Immunology, 131, 257-267.
[Larson 2009] Larson, E.T.; Parussini, F.; Huynh, M.H.; Giebel, J.D.; Kelley, A.M.; Zhang, L.; Bogyo, M.; Merritt, E.A.; Carruthers, V.B. Toxoplasma gondii cathepsin L is the primary target of the invasion-inhibitory compound morpholinurea-leucyl-homophenyl-vinyl sulfone phenyl (2009), J. Biol. Chem., 284, 26839-26850.
[Ceru 2010] Ceru, S.; Konjar, S.; Maher, K.; Repnik, U.; Krizaj, I.; Bencina, M.; Renko, M.; Nepveu, A.; Zerovnik, E.; Turk, B.; Kopitar-Jerala, N. Stefin B interacts with histones and cathepsin L in the nucleus (2010), J. Biol. Chem., 285, 10078-10086.
[Puchi 2010] Puchi, M.; Garcia-Huidobro, J.; Cordova, C.; Aguilar, R.; Dufey, E.; Imschenetzky, M.; Bustos, P.; Morin, V. A new nuclear protease with cathepsin L properties is present in Hela and Caco-2 cells (2010), J. Cell. Biochem., 111, 1099-1106.
[Hu 2010] Hu, Y.; Morioka, K.; Itoh, Y. Participation of cysteine protease cathepsin L in the gel disintegration of red bulleye (Priacanthus macracanthus) surimi gel paste (2010), J. Sci. Food Agric., 90, 370-375.
[Shah 2010] Shah, P.P.; Wang, T.; Kaletsky, R.L.; Myers, M.; Puvis, J.E.; Jing, H.; Huryn, D.M.; Greenbaum, D.C.; Smith, A.B.; Bates, P.; Diamond, S.L. A small molecule oxocarbazate inhibitor of human cathepsin L blocks SARS and Ebola pseudotype virus infection into HEK 293T cells (2010), Mol. Pharmacol., 78, 319-324.
[Yamaguchi 2009] Yamaguchi, M.; Tahara, Y.; Makino, T.; Shimizu, T.; Date, A. Comparison of cathepsin L activity in cheek and forearm stratum corneum in young female adults (2009), Skin Res. Technol., 15, 370-375.
[Norbury 2011] Norbury, L.J.; Beckham, S.; Pike, R.N.; Grams, R.; Spithill, T.W.; Fecondo, J.V.; Smooker, P.M. Adult and juvenile Fasciola cathepsin L proteases: different enzymes for different roles (2011), Biochimie, 93, 604-611.
[Li 2010] Li, W.W.; Jin, X.K.; He, L.; Jiang, H.; Gong, Y.N.; Xie, Y.N.; Wang, Q. Molecular cloning, characterization, expression and activity analysis of cathepsin L in Chinese mitten crab, Eriocheir sinensis (2010), Fish Shellfish Immunol., 29, 1010-1018.
[Adams-Cioaba 2011] Adams-Cioaba, M.A.; Krupa, J.C.; Xu, C.; Mort, J.S.; Min, J. Structural basis for the recognition and cleavage of histone H3 by cathepsin L (2011), Nat. Commun., 2, 197.
[ChapetonMontes 2011] ChapetonMontes, D.; Candela, T.; Collignon, A.; Janoir, C. Localization of the Clostridium difficile cysteine protease Cwp84 and insights into its maturation process (2011), J. Bacteriol., 193, 5314-5321.
[Sansri 2013] Sansri, V.; Changklungmoa, N.; Chaichanasak, P.; Sobhon, P.; Meemon, K. Molecular cloning, characterization and functional analysis of a novel juvenile-specific cathepsin L of Fasciola gigantica (2013), Acta Trop., 128, 76-84.
[Legowska 2014] Legowska, M.; Wysocka, M.; Burster, T.; Pikula, M.; Rolka, K.; Lesner, A. Ultrasensitive internally quenched substrates of human cathepsin L (2014), Anal. Biochem., 466, 30-37.
[Lee 2012] Lee, A.R.; Bak, H.J.; Kim, N.Y.; Kim, M.S.; Go, H.J.; Han, J.W.; Ahn, S.J.; Park, N.G.; Chung, J.K.; Lee, H.H. Cloning, heterologous expression, and enzymatic characterization of cathepsin L from starfish (Asterina pectinifera) (2012), Biosci. Biotechnol. Biochem., 76, 2342-2346.
[Dana 2019] Dana, D.; Garcia, J.; Bhuiyan, A.I.; Rathod, P.; Joo, L.; Novoa, D.A.; Paroly, S.; Fath, K.R.; Chang, E.J.; Pathak, S.K. Cell penetrable, clickable and tagless activity-based probe of human cathepsin L (2019), Bioorg. Chem., 85, 505-514 .
[Parker 2015] Parker, E.N.; Song, J.; Kishore Kumar, G.D.; Odutola, S.O.; Chavarria, G.E.; Charlton-Sevcik, A.K.; Strecker, T.E.; Barnes, A.L.; Sudhan, D.R.; Wittenborn, T.R.; Siemann, D.W.; Horsman, M.R.; Chaplin, D.J.; Trawick, M.L.; Pinney, K.G. Synthesis and biochemical evaluation of benzoylbenzophenone thiosemicarbazone analogues as potent and selective inhibitors of cathepsin L (2015), Bioorg. Med. Chem., 23, 6974-6992 .
[Jefferson 2016] Jefferson, T.; McShan, D.; Warfield, J.; Ogungbe, I.V. Screening and identification of inhibitors of Trypanosoma brucei cathepsin L with antitrypanosomal activity (2016), Chem. Biol. Drug Des., 87, 154-158 .
[de Sousa 2015] de Sousa, L.R.; Wu, H.; Nebo, L.; Fernandes, J.B.; da Silva, M.F.; Kiefer, W.; Schirmeister, T.; Vieira, P.C. Natural products as inhibitors of recombinant cathepsin L of Leishmania mexicana (2015), Exp. Parasitol., 156, 42-48 .
[Korenc 2015] Korenc, M.; Lenarcic, B.; Novinec, M. Human cathepsin L, a papain-like collagenase without proline specificity (2015), FEBS J., 282, 4328-4340 .
[Shen 2015] Shen, J.D.; Cai, Q.F.; Yan, L.J.; Du, C.H.; Liu, G.M.; Su, W.J.; Ke, C.; Cao, M.J. Cathepsin L is an immune-related protein in Pacific abalone (Haliotis discus hannai) - purification and characterization (2015), Fish Shellfish Immunol., 47, 986-995 .
[Ma 2019] Ma, C.; Liang, K.; Tang, L.; He, S.; Liu, X.; He, M.; Li, Y. Identification and characteristics of a cathepsin L-like cysteine protease from Clonorchis sinensis (2019), Parasitol. Res., 118, 829-835 .
[Hernandez Alvarez 2015] Hernandez Alvarez, L.; Naranjo Feliciano, D.; Hernandez Gonzalez, J.E.; de Oliveira Soares, R.O.; Barreto Gomes, D.E.; Pascutti, P.G. Insights into the Interactions of Fasciola hepatica cathepsin L3 with a substrate and potential novel inhibitors through in silico approaches (2015), PLoS Negl. Trop. Dis., 9, e0003759 .
[BRENDA reference 755110] BRENDA reference 755110 
[Leon-Janampa 2019] Leon-Janampa, N.; Liendo, R.; Gilman, R.H.; Padilla, C.; Garcia, H.H.; Gonzales, A.; Sheen, P.; Pajuelo, M.J.; Zimic, M.; Zimic, M. Characterization of a novel cathepsin L-like protease from Taenia solium metacestodes for the immunodiagnosis of porcine cysticercosis (2019), Vet. Parasitol., 267, 9-16 .